Insulin signaling and glucose transport in normal hearts and in insulin resistance and type 2 diabetes
Cardiac PI3K-Akt Impairs Insulin-Stimulated Glucose Uptake Independent of mTORC1 and GLUT4 Translocation. Yi Zhu, et al. Mol Endocrinol. 2013 Jan;27(1):172-184. PMC3545208, F9

Insulin signaling and glucose transport in normal hearts and in insulin resistance and type 2 diabetes. In a healthy heart, insulin activates PI3K-Akt signaling and promotes GLUT4 translocation to the cell surface to facilitate glucose transport. Insulin resistance and type 2 diabetes is characterized by hyperinsulinemia. A persistent increase in circulating insulin activates PI3K-Akt leading to mTOR-S6K negative feedback signaling to IRS1/2. Activation of PI3K-Akt signaling in the heart rapidly impairs insulin-stimulated glucose uptake before inactivation of IRS by this negative feedback pathway. Although GLUT4 translocation may be maintained or increased, glucose uptake is decreased, suggesting the existence of a GLUT4 postinsertion activation mechanism, which is impaired in hearts with chronic activation of PI3K and Akt.

Possible Homo sapiens genes, matched automatically to the figure's text: IRS2, IRS1, PIK3CA, PIK3CB, PIK3CD, PIK3CG, PIK3R3, PIK3R4, PIK3R5, PIK3R6, PIK3R1, PIK3R2, TBC1D4, AKT1, AKT2, AKT3, PTK2B, MTOR, RPTOR, SLC2A4, RPS6KB1
